USP13 (ubiquitin specific peptidase 13 (isopeptidase T-3))
Signalling relations curated in SPIKE. Organism: Homo sapiens.

- Interacts with: SPRR2C (IP) [PMID 16169070]; FUNDC2 (IP) [PMID 16169070]; FNBP1L (IP) [PMID 16169070]; USP5 (IP) [PMID 19615732]; DVL1 (IP) [PMID 16169070]; LAPTM5 (Y2H) [PMID 15231748]; MRPL20 (IP) [PMID 16169070]; MYO15A (IP) [PMID 16169070]